Possible Homo sapiens genes, matched automatically to the figure's text: TH, DBH, PNMT

Caption: The canonical catecholaminergic neuron is one that generates dopamine, noradrenaline or adrenaline. Catecholamines are synthesized from tyrosine through a series of biosynthetic steps progressing from tyrosine hydroxylase (TH) producing L-DOPA, aromatic amino acid decarboxylase (AADC) producing dopamine, dopamine-β-hydroxylase (DBH) producing noradrenaline and phenylethanolamine-N-methyl-transferase (PNMT) producing adrenaline. These neurons also express the vesicular monoaminergic transporter (VMAT2) to pump catecholamines into synaptic vesicles. A canonical dopaminergic neuron will also express dopamine reuptake transporters (DAT) and inhibitory D2 autoreceptors to regulate presynaptic release of dopamine. Post synaptic targets of dopamine include the excitatory D1-like and inhibitory D2-like receptors that act through G-protein second messenger cascades, increasing and decreasing intracellular cAMP levels respectively.
Paper: Dopamine: a parallel pathway for the modulation of spinal locomotor networks. Simon A. Sharples, et al. Front Neural Circuits. 2014;8:55. PMC4059167, Figure 1
Pathway figure: Canonical catecholaminergic neuron is one that generates dopamine, noradrenaline or adrenaline
